# ADRA2A
Organism: Homo sapiens
Identifier: P08913
Protein name: Alpha-2A adrenergic receptor

Regulation collected from pathway and interaction resources:
- GRK2 (G protein-coupled receptor kinase 2) inhibits ADRA2A [HPRD, HPRD-phos, PhosphoPoint, PhosphoSite, SIGNOR, phosphoELM; PMID 19651622, 7876239]
- AGT (Angiotensinogen) acts on ADRA2A [CellTalkDB, Reactome; PMID 32196115]
- ANXA1 (Annexin A1) acts on ADRA2A [CellTalkDB, Reactome; PMID 32196115]
- APLN (Apelin) acts on ADRA2A [CellTalkDB, Reactome; PMID 32196115]
- APP (Amyloid-beta precursor protein) acts on ADRA2A [CellTalkDB, Reactome; PMID 32196115]
- C3 (Complement C3) acts on ADRA2A [CellTalkDB, Reactome; PMID 32196115]
- C5 (Complement C5) acts on ADRA2A [CellTalkDB, Reactome; PMID 32196115]
- CCL16 (C-C motif chemokine 16) acts on ADRA2A [CellTalkDB, Reactome; PMID 32196115]
- CCL19 (C-C motif chemokine 19) acts on ADRA2A [CellTalkDB, Reactome; PMID 32196115]
- CCL20 (C-C motif chemokine 20) acts on ADRA2A [CellTalkDB, Reactome; PMID 32196115]
- CCL21 (C-C motif chemokine 21) acts on ADRA2A [CellTalkDB, Reactome; PMID 32196115]
- CCL25 (C-C motif chemokine 25) acts on ADRA2A [CellTalkDB, Reactome; PMID 32196115]
- CCL27 (C-C motif chemokine 27) acts on ADRA2A [CellTalkDB, Reactome; PMID 32196115]
- CCL28 (C-C motif chemokine 28) acts on ADRA2A [CellTalkDB, Reactome; PMID 32196115]
- CCL5 (C-C motif chemokine 5) acts on ADRA2A [CellTalkDB, Reactome; PMID 32196115]
- CORT (Cortistatin) acts on ADRA2A [CellTalkDB, Reactome; PMID 32196115]
- CXCL1 (Growth-regulated alpha protein) acts on ADRA2A [CellTalkDB, Reactome; PMID 32196115]
- CXCL10 (C-X-C motif chemokine 10) acts on ADRA2A [CellTalkDB, Reactome; PMID 32196115]
- CXCL11 (C-X-C motif chemokine 11) acts on ADRA2A [CellTalkDB, Reactome; PMID 32196115]
- CXCL12 (Stromal cell-derived factor 1) acts on ADRA2A [CellTalkDB, Reactome; PMID 32196115]
- CXCL13 (C-X-C motif chemokine 13) acts on ADRA2A [CellTalkDB, Reactome; PMID 32196115]
- CXCL16 (C-X-C motif chemokine 16) acts on ADRA2A [CellTalkDB, Reactome; PMID 32196115]
- CXCL2 (C-X-C motif chemokine 2) acts on ADRA2A [CellTalkDB, Reactome; PMID 32196115]
- CXCL3 (C-X-C motif chemokine 3) acts on ADRA2A [CellTalkDB, Reactome; PMID 32196115]
- CXCL5 (C-X-C motif chemokine 5) acts on ADRA2A [CellTalkDB, Reactome; PMID 32196115]
- CXCL6 (C-X-C motif chemokine 6) acts on ADRA2A [CellTalkDB, Reactome; PMID 32196115]
- CXCL8 (Interleukin-8) acts on ADRA2A [CellTalkDB, Reactome; PMID 32196115]
- CXCL9 (C-X-C motif chemokine 9) acts on ADRA2A [CellTalkDB, Reactome; PMID 32196115]
- DBH+SLC18A1 complex acts on ADRA2A [CellChatDB, CellPhoneDB; PMID 29733063]
- DBH+SLC18A2 complex acts on ADRA2A [CellChatDB, CellPhoneDB; PMID 29733063]
- DBH+SLC6A2 complex acts on ADRA2A [CellChatDB, CellPhoneDB; PMID 29733063]
- GAL (Galanin peptides) acts on ADRA2A [CellTalkDB, Reactome; PMID 32196115]
- GNAI2 (Guanine nucleotide-binding protein G(i) subunit alpha-2) acts on ADRA2A [CellTalkDB, EMBRACE, Fantom5, HPRD, Ramilowski2015, connectomeDB2020, iTALK; PMID 7887906]
- HEBP1 (Heme-binding protein 1) acts on ADRA2A [CellTalkDB, Reactome; PMID 32196115]
- INSL5 (Insulin-like peptide INSL5) acts on ADRA2A [CellTalkDB, Reactome; PMID 32196115]
- KNG1 (Kininogen-1) acts on ADRA2A [CellTalkDB, Reactome; PMID 32196115]
- NMS (Neuromedin-S) acts on ADRA2A [CellTalkDB, Reactome; PMID 32196115]
- NMU (Neuromedin-U) acts on ADRA2A [CellTalkDB, Reactome; PMID 32196115]
- NPB (Neuropeptide B) acts on ADRA2A [CellTalkDB, Reactome; PMID 32196115]
- NPW (Neuropeptide W) acts on ADRA2A [CellTalkDB, Reactome; PMID 32196115]
- NPY (Pro-neuropeptide Y) acts on ADRA2A [CellTalkDB, Reactome; PMID 32196115]
- PDYN (Proenkephalin-B) acts on ADRA2A [CellTalkDB, Reactome; PMID 32196115]
- PENK (Proenkephalin-A) acts on ADRA2A [CellTalkDB, Reactome; PMID 32196115]
- PF4 (Platelet factor 4) acts on ADRA2A [CellTalkDB, Reactome; PMID 32196115]
- PMCH (Pro-MCH) acts on ADRA2A [CellTalkDB, Reactome; PMID 32196115]
- PNMT+SLC18A1 complex acts on ADRA2A [CellChatDB, CellPhoneDB; PMID 29733063]
- PNMT+SLC18A2 complex acts on ADRA2A [CellChatDB, CellPhoneDB; PMID 29733063]
- PNOC (Prepronociceptin) acts on ADRA2A [CellTalkDB, Reactome; PMID 32196115]
- POMC (Pro-opiomelanocortin) acts on ADRA2A [CellTalkDB, Reactome; PMID 32196115]
- PPBP (Platelet basic protein) acts on ADRA2A [CellTalkDB, Reactome; PMID 32196115]
- PPY (Pancreatic polypeptide prohormone) acts on ADRA2A [CellTalkDB, Reactome; PMID 32196115]
- PRKCA (Protein kinase C alpha type) acts on ADRA2A [HPRD, NetworKIN, PhosphoSite, phosphoELM; PMID 17570479]
- PRKCD (Protein kinase C delta type) activates ADRA2A [HPRD, PhosphoPoint, PhosphoSite, SIGNOR, iPTMnet, phosphoELM; PMID 11732925]
- PYY (Peptide YY) acts on ADRA2A [CellTalkDB, Reactome; PMID 32196115]
- RLN3 (Relaxin-3) acts on ADRA2A [CellTalkDB, Reactome; PMID 32196115]
- SAA1 (Serum amyloid A-1 protein) acts on ADRA2A [CellTalkDB, Reactome; PMID 32196115]
- SST (Somatostatin) acts on ADRA2A [CellTalkDB, Reactome; PMID 32196115]
- Signalling regulators without a cited paper, each acts on ADRA2A: A0A0S2Z3I6 [iPTMnet]; CCL23, MT-RNR2 [Reactome]; PNMT [CellPhoneDB]; PRKCB, PRKCE, PRKCG [HPRD, PhosphoSite, phosphoELM]
- Signalling regulators without a cited paper, each activates ADRA2A: DBH [HPMR, Wang]; ELANE [Cui2007, Wang]
- AR (Androgen receptor) regulates transcription of ADRA2A [HTRIdb; PMID 20610535]
- 439260 acts on ADRA2A [Guide2Pharma; PMID 9605427, 9824686]
- 5816 acts on ADRA2A [Guide2Pharma; PMID 9605427, 9824686]
- Phosphorylation at Ser247 by PRKCD [HPRD, PhosphoSite, SIGNOR, phosphoELM; PMID 11732925]; PRKCA [HPRD, PhosphoSite, phosphoELM]; PRKCB [HPRD, PhosphoSite, phosphoELM]; PRKCG [HPRD, PhosphoSite, phosphoELM]; PRKCE [HPRD, PhosphoSite, phosphoELM]
- Phosphorylation at Ser311 by GRK2 [HPRD, PhosphoSite, SIGNOR, phosphoELM; PMID 7876239]
- Phosphorylation at Ser312 by GRK2 [HPRD, PhosphoSite, SIGNOR, phosphoELM; PMID 7876239]
- Phosphorylation at Ser313 by GRK2 [HPRD, PhosphoSite, SIGNOR, phosphoELM; PMID 7876239]
- Phosphorylation at Ser314 by GRK2 [HPRD, PhosphoSite, SIGNOR, phosphoELM; PMID 19651622, 7876239]
- Binding partners, no direction known: EIF2B1 [HPRD, InnateDB; PMID 9235896]

Intercellular roles and location: cell surface, cell surface ligand, extracellular, intracellular, plasma membrane, plasma membrane transmembrane, receptor, transmembrane